# Octadecanal
KEGG compound C01838

## Properties
Formula: C18H36O
Exact mass: 268.2766
Mol weight: 268.48

## Reactions
Octadecanal + Oxygen + 2 NADPH + 2 H+ <=> Heptadecane + Formate + H2O + 2 NADP+ (R03728, EC 4.1.99.5)

## Classification
Lipids > FA  Fatty acyls > FA06 Fatty aldehydes

## Cross-references
CAS: 638-66-4
PubChem: 4957
ChEBI: 17034
LIPIDMAPS: LMFA06000098
PDB-CCD: OCD[PDBj]
NIKKAJI: J97.280K
